# S1PR2
Organism: Homo sapiens
Identifier: O95136
Protein name: Sphingosine 1-phosphate receptor 2

Regulation collected from pathway and interaction resources:
RTN4 (Reticulon-4) acts on S1PR2 [connectomeDB2020; PMID 24453941]
Signalling regulators without a cited paper, each acts on S1PR2: TAFA5 [CellPhoneDB]
5283560 acts on S1PR2 [Guide2Pharma; PMID 10446161, 9988698]

Intercellular roles and location: cell surface, extracellular, intracellular, plasma membrane, plasma membrane transmembrane, receptor, transmembrane